Pentose phosphate pathway in Osphranter robustus (Wallaroo) (Macropus robustus)

Class: Carbohydrate degradation

Sub-pathway: D-ribulose 5-phosphate from D-glucose 6-phosphate (oxidative stage)
Step 1 of 3: Glucose-6-phosphate 1-dehydrogenase, gene G6PD, UniProt Q29492, EC 1.-.-.-, 1.1.1.49
  D-glucose 6-phosphate + NADP(+) => 6-phospho-D-glucono-1,5-lactone + NADPH + H(+) [RHEA:15841]
  NAADP(+) + D-glucose 6-phosphate = NAADPH + 6-phospho-D-glucono-1,5-lactone + H(+) [RHEA:86243]
  Location: Cytoplasm, cytosol. Membrane; Peripheral membrane protein
  Evidence for the pathway: by similarity
